EC 2.7.1.4: fructokinase (BRENDA) (part 3 of 3)
Reaction: ATP + D-fructose = ADP + D-fructose 6-phosphate

Protein in Rhizobium leguminosarum: bv.trifolii [Fennington 1996]
Natural substrates and products in Rhizobium leguminosarum: ATP + D-fructose -> ADP + D-fructose 6-phosphate [Fennington 1996]
Metals and ions in Rhizobium leguminosarum: Ca2+ (can partially replace Mg2+ or Mn2+ in activation) [Fennington 1996]; Cd2+ (can partially replace Mg2+ in activation) [Fennington 1996]; Co2+ (can partially replace Mg2+ in activation) [Fennington 1996]; Mg2+ (required) [Fennington 1996]; Mn2+ (can partially replace Mg2+ in activation) [Fennington 1996]; no activation by Cu2+ [Fennington 1996]; no activation by Zn2+ [Fennington 1996]; no activation by Ba2+ [Fennington 1996]; no activation by Fe2+ [Fennington 1996]
KM in Rhizobium leguminosarum: 0.31 mM for D-fructose (pH 8, 25°C) [Fennington 1996]
Specific activity in Rhizobium leguminosarum: 10.8 µmol/min/mg [Fennington 1996]
Molecular weight in Rhizobium leguminosarum: 36500 Da (SDS-PAGE) [Fennington 1996]
pH optimum in Rhizobium leguminosarum: 8 [Fennington 1996]
pI in Rhizobium leguminosarum: 4.65 (IsoGel agarose) [Fennington 1996]

Protein in Rattus norvegicus: studied in [Giroix 2006, Lanaspa 2012]
Substrates and products in Rattus norvegicus: ATP + D-fructose -> ADP + D-fructose 6-phosphate [Giroix 2006]
Cofactors in Rattus norvegicus: ATP [Giroix 2006]
Expression in Rattus norvegicus: up-regulated (hepatic KHK and AldoB expression are increased 2.7fold and 1.8fold, respectively, in fructose-fed rats compared to control rats) [Lanaspa 2012]
Source tissue in Rattus norvegicus: ileum [Giroix 2006]; liver [Giroix 2006, Lanaspa 2012]; pancreas [Giroix 2006]; pancreatic beta cell [Giroix 2006]; pancreatic islet [Giroix 2006]; parotid gland [Giroix 2006]
Names used in Rattus norvegicus: FRK [Giroix 2006]; fructokinase [Lanaspa 2012]; KHK [Lanaspa 2012]

Protein in Malus domestica: Royal Gala [Yang 2018]
Natural substrates and products in Malus domestica: ATP + D-fructose -> ADP + D-fructose 6-phosphate [Yang 2018]
Substrates and products in Malus domestica: ATP + D-fructose -> ADP + D-fructose 6-phosphate (high specificity for fructose but no affinity for glucose) [Yang 2018]
Inhibitors (-) in Malus domestica: D-fructose (significantly inhibited by high concentrations of D-fructose) [Yang 2018]
KM in Malus domestica: 0.1 mM for D-fructose (pH 8.0, temperature not specified in the publication, MdFRK2) [Yang 2018]; 0.62 mM for D-fructose (pH 8.0, temperature not specified in the publication, MdFRK1) [Yang 2018]
Function in Malus domestica: metabolism (fructokinase plays roles in regulating sugar and sorbitol metabolism in Rosaceae plants. Increased activity of MdFRK2, a high affinity fructokinase, leads to upregulation of sorbitol metabolism and downregulation of sucrose metabolism in apple leaves) [Yang 2018]
Source tissue in Malus domestica: fruit (MdFRK2 expression is extremely high in shoot tips and young fruit) [Yang 2018]; shoot (MdFRK2 expression is extremely high in shoot tips and young fruit) [Yang 2018]
Subunits in Malus domestica: x * 60000, SDS-PAGE [Yang 2018]
Cloning in Malus domestica: expression in Escherichia coli with polyhistidine (His) tag [Yang 2018]
Names used in Malus domestica: MdFRK1 [Yang 2018]; MdFRK2 [Yang 2018]

Protein in Bacillus subtilis: gmuE (O05510) [Nocek 2011]
Substrates and products in Bacillus subtilis: ATP + D-fructose -> ADP + D-fructose 6-phosphate [Nocek 2011]
Variants in Bacillus subtilis: G59A (point mutation of glycine 59 to alanine shows that this residue plays a critical role in specificity of YdhR to D-fructose. Point mutation nearly completely abolishes the fructokinase activity) [Nocek 2011]
Subunits in Bacillus subtilis: homodimer (crystal structure) [Nocek 2011]
pH optimum in Bacillus subtilis: 8 (assay at) [Nocek 2011]
Temperature optimum in Bacillus subtilis: 25 °C (assay at) [Nocek 2011]
Crystal structure in Bacillus subtilis: the crystal structures of ROK FK from Bacillus subtilis (a) apo and in the presence of (b) ADP and (c) ADP/D-fructose is shown. All structures show that YdhR is a homo-dimer with a monomer composed of two similar alpha/beta domains forming a large cleft between domains that bind ADP and D-fructose [Nocek 2011]
Cloning in Bacillus subtilis: expressed in Escherichia coli as a His-tagged fusion protein [Nocek 2011]
Purification in Bacillus subtilis: using Ni-NTA chromatography [Nocek 2011]
Names used in Bacillus subtilis: ROK FK [Nocek 2011]; YdhR [Nocek 2011]

Protein in Leuconostoc mesenteroides: studied in [Anderson 1975]
Natural substrates and products in Leuconostoc mesenteroides: ATP + D-fructose -> ADP + D-fructose 6-phosphate [Anderson 1975]
Substrates and products in Leuconostoc mesenteroides: ATP + D-mannose -> ADP + D-mannose 6-phosphate (D-fructose and D-mannose phosphorylated at equivalent rates) [Anderson 1975]
KM in Leuconostoc mesenteroides: 0.4 mM for D-fructose (pH 6.9, 25°C) [Anderson 1975]; 0.4 mM for D-mannose (pH 6.9, 25°C) [Anderson 1975]
Specific activity in Leuconostoc mesenteroides: 76 µmol/min/mg [Anderson 1975]
Molecular weight in Leuconostoc mesenteroides: 47000 Da (sucrose density gradient centrifugation) [Anderson 1975]
pH optimum in Leuconostoc mesenteroides: 6.9 (D-mannose) [Anderson 1975]; 7-8.5 (D-fructose) [Anderson 1975]
Storage in Leuconostoc mesenteroides: 0°C, 0.2 (NH4)2SO4, pH 7.0, stable for several months [Anderson 1975]

Protein in Beta vulgaris: Q42645 (sugar beet) [Pego 2000]
Natural substrates and products in Beta vulgaris: ATP + D-fructose -> ADP + D-fructose 6-phosphate (fructose metabolism) [Pego 2000]
Substrates and products in Beta vulgaris: ATP + D-fructose -> ADP + D-fructose 6-phosphate [Pego 2000]
KM in Beta vulgaris: 0.068 mM for D-fructose [Pego 2000]
Source tissue in Beta vulgaris: root [Pego 2000]
Subunits in Beta vulgaris: dimer (2 * 35400, SDS-PAGE) [Pego 2000]
Molecular weight in Beta vulgaris: 35400 Da (2 * 35400, SDS-PAGE) [Pego 2000]; 70000 Da (native enzyme) [Pego 2000]
Names used in Beta vulgaris: FRK (terminology of subtypes) [Pego 2000]

Protein in Persea americana: avocado [Pego 2000]
Natural substrates and products in Persea americana: ATP + D-fructose -> ADP + D-fructose 6-phosphate (fructose metabolism) [Pego 2000]
Substrates and products in Persea americana: ATP + D-fructose -> ADP + D-fructose 6-phosphate [Pego 2000]
KM in Persea americana: 0.1 mM for fructose (FRK2) [Pego 2000]; 0.14 mM for D-fructose (FRK1) [Pego 2000]
Source tissue in Persea americana: mesocarp [Pego 2000]
Molecular weight in Persea americana: 85000 Da (native enzyme) [Pego 2000]
Names used in Persea americana: FRK (terminology of subtypes) [Pego 2000]

Protein in Leuconostoc pseudomesenteroides: P1N92_02885 (Q8KMM1) (strain ATCC12291) [Helanto 2005]
Substrates and products in Leuconostoc pseudomesenteroides: ATP + D-fructose -> ADP + D-fructose 6-phosphate [Helanto 2005]
Cofactors in Leuconostoc pseudomesenteroides: ATP [Helanto 2005]
Specific activity in Leuconostoc pseudomesenteroides: 0.49 units/mg at 30°C and pH 5.0 [Helanto 2005]
Variants in Leuconostoc pseudomesenteroides: mutant BPT143 shows highly reduced fructokinase activity [Helanto 2005]
Cloning in Leuconostoc pseudomesenteroides: expressed in Escherichia coli strain XL1-Blue [Helanto 2005]
Names used in Leuconostoc pseudomesenteroides: FRK [Helanto 2005]; putative fructokinase [Helanto 2005]

Protein in Halothermothrix orenii: CCNA_00401 (A0A0H3C585) [Chua 2010]
Subunits in Halothermothrix orenii: dimer (crystal structure) [Chua 2010]
Crystal structure in Halothermothrix orenii: crystal structure of a FRK homolog from Halothermothrix orenii refined to 2.8 A resolution is reported. The structure of the Hore_18220 protein reveals a catalytic domain with a Rossmann-like fold and a beta-sheet lid for dimerization [Chua 2010]
Cloning in Halothermothrix orenii: expressed in Escherichia coli as a His-tagged fusion protein [Chua 2010]
Purification in Halothermothrix orenii: using Ni-NTA-chromatography and gel filtration [Chua 2010]
Names used in Halothermothrix orenii: FRK [Chua 2010]; fructokinase [Chua 2010]; Hore_18220 [Chua 2010]

Protein in Schistosoma mansoni: male worms [Bueding 1955]
Natural substrates and products in Schistosoma mansoni: ATP + D-fructose -> ADP + D-fructose 6-phosphate [Bueding 1955]
Substrates and products in Schistosoma mansoni: no substrate: L-sorbose [Bueding 1955]
Inhibitors (-) in Schistosoma mansoni: D-galactose (30% inhibition at 10 mM) [Bueding 1955]; D-glucosamine (65% inhibition at 10 mM) [Bueding 1955]; D-glucose (70% inhibition at 10 mM) [Bueding 1955]; D-mannose (59% inhibition at 10 mM) [Bueding 1955]

Protein in Capsicum annuum: pepper [Karni 2002]
Natural substrates and products in Capsicum annuum: ATP + D-fructose -> ADP + D-fructose 6-phosphate [Karni 2002]
Metals and ions in Capsicum annuum: Mg2+ (required) [Karni 2002]
Inhibitors (-) in Capsicum annuum: Ca2+ (slightly inhibitory at 0.1 mM) [Karni 2002]; Mg2+ (slightly inhibitory above 5 mM) [Karni 2002]
Localisation in Capsicum annuum: soluble [Karni 2002]
Source tissue in Capsicum annuum: pollen [Karni 2002]

Protein in Spinacia oleracea: spinach [Pego 2000]
Natural substrates and products in Spinacia oleracea: ATP + D-fructose -> ADP + D-fructose 6-phosphate (fructose metabolism) [Pego 2000]
Substrates and products in Spinacia oleracea: ATP + D-fructose -> ADP + D-fructose 6-phosphate [Pego 2000]
KM in Spinacia oleracea: 0.085 mM for D-fructose (FK1) [Pego 2000]; 0.14 mM for D-fructose (FK2) [Pego 2000]
Source tissue in Spinacia oleracea: leaf [Pego 2000]
Names used in Spinacia oleracea: FRK (terminology of subtypes) [Pego 2000]

Protein in Nicotiana tabacum: cultivar Samsun [Sindelarova 2005]
Substrates and products in Nicotiana tabacum: ATP + D-fructose -> ADP + D-fructose 6-phosphate [Sindelarova 2005]
Cofactors in Nicotiana tabacum: ATP [Sindelarova 2005]
Specific activity in Nicotiana tabacum: 0.00746 µmol/min/mg (at 25°C) [Sindelarova 2005]
Localisation in Nicotiana tabacum: chloroplast [Sindelarova 2005]; chloroplast stroma [Sindelarova 2005]
Source tissue in Nicotiana tabacum: leaf [Sindelarova 2005]

Protein in Vibrio cholerae: A0A0H3AER7 [Paul 2012]
Substrates and products in Vibrio cholerae: ATP + D-fructose -> ADP + D-fructose 6-phosphate [Paul 2012]
Crystal structure in Vibrio cholerae: Crystals of Vibrio cholerae Vc-FK and its cocrystal with fructose, ADP and Mg2+ are grown in the presence of polyethylene glycol 6000 and diffracted to 2.45 and 1.75 A resolution, respectively [Paul 2012]
Cloning in Vibrio cholerae: overexpressed in Escherichia coli BL21 as a His-taggeg fusion protein [Paul 2012]
Purification in Vibrio cholerae: purified using Ni-NTA affinity chromatography [Paul 2012]
Names used in Vibrio cholerae: cscK [Paul 2012]; Vc-FK [Paul 2012]

Protein in Pseudomonas sp. KN-21: KN-21 [Murao 1995]
Natural substrates and products in Pseudomonas sp. KN-21: ATP + D-fructose -> ADP + D-fructose 6-phosphate [Murao 1995]
Substrates and products in Pseudomonas sp. KN-21: dATP + D-fructose -> dADP + D-fructose 6-phosphate (90% of the activity with ATP) [Murao 1995]; GTP + D-fructose -> GDP + D-fructose 6-phosphate (30% of the activity with ATP) [Murao 1995]; ITP + D-fructose -> IDP + D-fructose 6-phosphate (25% of the activity with ATP) [Murao 1995]; UTP + D-fructose -> UDP + D-fructose 6-phosphate (80% of the activity with ATP) [Murao 1995]

Protein in Camellia japonica: camellia [Pego 2000]
Natural substrates and products in Camellia japonica: ATP + D-fructose -> ADP + D-fructose 6-phosphate (fructose metabolism) [Pego 2000]
Substrates and products in Camellia japonica: ATP + D-fructose -> ADP + D-fructose 6-phosphate [Pego 2000]
KM in Camellia japonica: 0.3 mM for D-fructose [Pego 2000]
Source tissue in Camellia japonica: pollen [Pego 2000]
Names used in Camellia japonica: FRK (terminology of subtypes) [Pego 2000]

Protein in Gleditsia triacanthos: honey locust [Pego 2000]
Natural substrates and products in Gleditsia triacanthos: ATP + D-fructose -> ADP + D-fructose 6-phosphate (fructose metabolism) [Pego 2000]
Substrates and products in Gleditsia triacanthos: ATP + D-fructose -> ADP + D-fructose 6-phosphate [Pego 2000]
KM in Gleditsia triacanthos: 0.19 mM for D-fructose [Pego 2000]
Source tissue in Gleditsia triacanthos: cotyledon [Pego 2000]
Names used in Gleditsia triacanthos: FRK (terminology of subtypes) [Pego 2000]

Protein in Lilium longiflorum: lily [Pego 2000]
Natural substrates and products in Lilium longiflorum: ATP + D-fructose -> ADP + D-fructose 6-phosphate (fructose metabolism) [Pego 2000]
Substrates and products in Lilium longiflorum: ATP + D-fructose -> ADP + D-fructose 6-phosphate [Pego 2000]
KM in Lilium longiflorum: 0.18 mM for D-fructose [Pego 2000]
Source tissue in Lilium longiflorum: pollen [Pego 2000]
Names used in Lilium longiflorum: FRK (terminology of subtypes) [Pego 2000]

Protein in Mus musculus: studied in [Roncal Jimenez 2014, Andres-Hernando 2017]
Natural substrates and products in Mus musculus: ATP + D-fructose -> ADP + D-fructose 6-phosphate (the first step in fructose metabolism is mediated by fructokinase) [Andres-Hernando 2017]
Substrates and products in Mus musculus: ATP + D-fructose -> ADP + D-fructose 6-phosphate [Andres-Hernando 2017]
Inhibitors (-) in Mus musculus: luteolin (fructokinase inhibition protects mice from iAKI) [Andres-Hernando 2017]
Function in Mus musculus: metabolism (role for fructokinase and endogenous fructose as mediators of acute renal disease. Fructokinase inhibition protects mice from ischaemic acute kidney injury) [Andres-Hernando 2017]
Application in Mus musculus: medicine (wild-type mice that receive delayed hydration develop renal injury, with elevated serum creatinine, increased urinary neutrophil gelatinase-associated lipocalin, proximal tubular injury, and renal inflammation and fibrosis. This is associated with activation of the polyol pathway, with increased renal cortical sorbitol and fructose levels. Fructokinase-knockout mice with delayed hydration are protected from renal injury. Access to sufficient water during the dehydration period can protect mice from developing renal injury. Studies provide a potential mechanism for Mesoamerican nephropathy) [Roncal Jimenez 2014]

Protein in Solanum lycopersicum Mill.: Mill. [Odanaka 2002, Petreikov 2001]
Natural substrates and products in Solanum lycopersicum Mill.: ATP + D-fructose -> ADP + D-fructose 6-phosphate [Petreikov 2001]
Substrates and products in Solanum lycopersicum Mill.: GTP + D-fructose -> GDP + D-fructose 6-phosphate [Petreikov 2001]; no substrate: D-mannose [Petreikov 2001]; no substrate: D-glucose [Petreikov 2001]

Protein in Mycolicibacterium phlei: studied in [Pastuszak 1981]
Natural substrates and products in Mycolicibacterium phlei: ATP + D-fructose -> ADP + D-fructose 6-phosphate [Pastuszak 1981]
Molecular weight in Mycolicibacterium phlei: 54300 Da [Pastuszak 1981]
pH optimum in Mycolicibacterium phlei: 7.5-8.5 [Pastuszak 1981]

Protein in Escherichia coli: K-12 [Aulkemeyer 1991]
Natural substrates and products in Escherichia coli: ATP + D-fructose -> ADP + D-fructose 6-phosphate [Aulkemeyer 1991]
Molecular weight in Escherichia coli: nucleotide sequence [Aulkemeyer 1991]; 39000 Da (SDS-PAGE) [Aulkemeyer 1991]

Protein in Klebsiella pneumoniae: studied in [Aulkemeyer 1991]
Natural substrates and products in Klebsiella pneumoniae: ATP + D-fructose -> ADP + D-fructose 6-phosphate [Aulkemeyer 1991]
Molecular weight in Klebsiella pneumoniae: nucleotide sequence [Aulkemeyer 1991]; 34000 Da (SDS-PAGE) [Aulkemeyer 1991]

Protein in Clostridium tyrobutyricum: studied in [Jiang 2010]
Substrates and products in Clostridium tyrobutyricum: D-fructose + ATP -> D-fructose 6-phosphate + ADP [Jiang 2010]
Function in Clostridium tyrobutyricum: metabolism (sucrose metabolism) [Jiang 2010]
Names used in Clostridium tyrobutyricum: fructokinase [Jiang 2010]

Protein in Vicia faba: studied in [Polit 2009]
Substrates and products in Vicia faba: D-fructose + ATP -> D-fructose 6-phosphate + ADP [Polit 2009]
Source tissue in Vicia faba: root (meristem cell) [Polit 2009]
Names used in Vicia faba: fructokinase [Polit 2009]

Protein in Homo sapiens: studied in [Lanaspa 2012]
Expression in Homo sapiens: up-regulated (uric acid up-regulates KHK expression thus leading to the amplification of the lipogenic effects of fructose) [Lanaspa 2012]
Source tissue in Homo sapiens: Hep-G2 cell [Lanaspa 2012]
Names used in Homo sapiens: fructokinase [Lanaspa 2012]

Protein in Vibrio alginolyticus: studied in [Aulkemeyer 1991]
Natural substrates and products in Vibrio alginolyticus: ATP + D-fructose -> ADP + D-fructose 6-phosphate [Aulkemeyer 1991]
Molecular weight in Vibrio alginolyticus: nucleotide sequence [Aulkemeyer 1991]

Protein in Populus tremula: hybrid aspen wood: Populus tremula- Populus tremuloides [Roach 2012]
Function in Populus tremula: malfunction (RNAi-mediated reduction of FRK2 activity in developing wood of hybrid aspen lead to the accumulation of soluble neutral sugars and a decrease in hexose phosphates and UDP-glucose. Reduced FRK2 activity also leads to thinner fiber cell walls with a reduction in the proportion of cellulose) [Roach 2012]
Names used in Populus tremula: Frk2 [Roach 2012]

Protein in Clostridium acetobutylicum: expression in Corynebacterium glutamicum [Moon 2005]
Application in Clostridium acetobutylicum: synthesis (enzyme expression strategy for enhancing amino acid production) [Moon 2005]

Protein in Lactiplantibacillus plantarum: studied in [Saulnier 2007]
Names used in Lactiplantibacillus plantarum: sacK1 [Saulnier 2007]

Protein in Leuconostoc pseudomesenteroides ATCC 12291: P1N92_02885 (Q8KMM1) (strain ATCC12291) [Helanto 2005]
Substrates and products in Leuconostoc pseudomesenteroides ATCC 12291: ATP + D-fructose -> ADP + D-fructose 6-phosphate [Helanto 2005]

Protein in Clostridium tyrobutyricum ZJU 8235: studied in [Jiang 2010]
Substrates and products in Clostridium tyrobutyricum ZJU 8235: D-fructose + ATP -> D-fructose 6-phosphate + ADP [Jiang 2010]

Protein in Vibrio cholerae O395: A0A0H3AER7 [Paul 2012]
Substrates and products in Vibrio cholerae O395: ATP + D-fructose -> ADP + D-fructose 6-phosphate [Paul 2012]

Protein in Methylotuvimicrobium alcaliphilum DSM 19304: frk (G4T023) [But 2012]
Substrates and products in Methylotuvimicrobium alcaliphilum DSM 19304: ATP + D-fructose -> ADP + D-fructose 6-phosphate [But 2012]

Protein in Bacillus subtilis 168: gmuE (O05510) [Nocek 2011]
Substrates and products in Bacillus subtilis 168: ATP + D-fructose -> ADP + D-fructose 6-phosphate [Nocek 2011]

References:
[Pastuszak 1981] Pastuszak, I.; Szymona, M. Isolation of a specific ATP:D-fructose 6-phosphotransferase from Mycobacterium phlei (1981), Ann. Univ. Mariae Curie Sklodowska Med., 36, 1-11.
[Bueding 1955] Bueding, E.; MacKinnon, J.A. Hexokinases of Schistosoma mansonii (1955), J. Biol. Chem., 215, 495-506.
[Anderson 1975] Anderson, R.L.; Sapico, V.L. D-fructose (D-mannose) kinase (1975), Methods Enzymol., 42C, 39-43.
[Aulkemeyer 1991] Aulkemeyer, P.; Ebner, R.M.; Hellenmann, G.; Jahreis, K.; Schmid, K.; Wrieden, S.; Lengeler, J.W. Molecular analysis of two fructokinases involved in sucrose metabolism of enteric bacteria (1991), Mol. Microbiol., 5, 2913-2922.
[Fennington 1996] Fennington, G.J., Jr.; Hughes, T.A. The fructokinase from Rhizobium leguminosarum biovar trifolii belongs to group I fructokinase enzymes and is encoded separately from other carbohydrate metabolism enzymes (1996), Microbiology, 142, 321-330.
[Karni 2002] Karni, L.; Aloni, B. Fructokinase and hexokinase from pollen grains of bell pepper (Capsicum annuum L.): possible role in pollen germination under conditions of high temperature and CO2 enrichment (2002), Ann. Bot., 90, 607-612.
[Murao 1995] Murao, S.; Nakatani, A.; Kaneda, N. Isolation and characterization of fructokinase from Pseudomonas sp. KN-21 (1995), Biosci. Biotechnol. Biochem., 59, 1798-1800.
[Odanaka 2002] Odanaka, S.; Bennett, A.B.; Kanayama, Y. Distinct physiological roles of fructokinase isozymes revealed by gene-specific suppression of Frk1 and Frk2 expression in tomato (2002), Plant Physiol., 129, 1119-1126.
[Pego 2000] Pego, J.V.; Smeekens, S.C. Plant fructokinases: a sweet family get-together (2000), Trends Plant Sci., 5, 531-536.
[Petreikov 2001] Petreikov, M.; Dai, N.; Granot, D.; Schaffer, A.A. Characterization of native and yeast-expressed tomato fruit fructokinase enzymes (2001), Phytochemistry, 58, 841-847.
[Moon 2005] Moon, M.W.; Kim, H.J.; Oh, T.K.; Shin, C.S.; Lee, J.S.; Kim, S.J.; Lee, J.K. Analyses of enzyme II gene mutants for sugar transport and heterologous expression of fructokinase gene in Corynebacterium glutamicum ATCC 13032 (2005), FEMS Microbiol. Lett., 244, 259-266.
[Saulnier 2007] Saulnier, D.M.; Molenaar, D.; de Vos, W.M.; Gibson, G.R.; Kolida, S. Identification of prebiotic fructooligosaccharide metabolism in Lactobacillus plantarum WCFS1 through microarrays (2007), Appl. Environ. Microbiol., 73, 1753-1765.
[Sindelarova 2005] Sindelarova, M.; Sindelar, L.; Wilhelmova, N.; Prochazkova, D. Changes in key enzymes of viral-RNA biosynthesis in chloroplasts from PVY and TMV infected tobacco plants (2005), Biol. Plant., 49, 471-474.
[Giroix 2006] Giroix, M.H.; Jijakli, H.; Courtois, P.; Zhang, Y.; Sener, A.; Malaisse, W.J. Fructokinase activity in rat liver, ileum, parotid gland, pancreas, pancreatic islet, B and non-B islet cell homogenates (2006), Int. J. Mol. Med., 17, 517-522.
[Helanto 2005] Helanto, M.; Aarnikunnas, J.; von Weymarn, N.; Airaksinen, U.; Palva, A.; Leisola, M. Improved mannitol production by a random mutant of Leuconostoc pseudomesenteroides (2005), J. Biotechnol., 116, 283-294.
[Jiang 2010] Jiang, L.; Cai, J.; Wang, J.; Liang, S.; Xu, Z.; Yang, S.T. Phosphoenolpyruvate-dependent phosphorylation of sucrose by Clostridium tyrobutyricum ZJU 8235: evidence for the phosphotransferase transport system (2010), Biores. Technol., 101, 304-309.
[Polit 2009] Polit, J.T.; Ciereszko, I. In situ activities of hexokinase and fructokinase in relation to phosphorylation status of root meristem cells of Vicia faba during reactivation from sugar starvation (2009), Physiol. Plant., 135, 342-350.
[Paul 2012] Paul, R.; Nath, S.; Sen, U. Cloning, expression, purification, crystallization and preliminary X-ray analysis of a fructokinase from Vibrio cholerae O395 (2012), Acta Crystallogr. Sect. F, 68, 1564-1567.
[But 2012] But, S.Y.; Rozova, O.N.; Khmelenina, V.N.; Reshetnikov, A.S.; Trotsenko, Y.A. Properties of recombinant ATP-dependent fructokinase from the halotolerant methanotroph Methylomicrobium alcaliphilum 20Z (2012), Biochemistry, 77, 372-377.
[Nocek 2011] Nocek, B.; Stein, A.J.; Jedrzejczak, R.; Cuff, M.E.; Li, H.; Volkart, L.; Joachimiak, A. Structural studies of ROK fructokinase YdhR from Bacillus subtilis: insights into substrate binding and fructose specificity (2011), J. Mol. Biol., 406, 325-342.
[Chua 2010] Chua, T.K.; Seetharaman, J.; Kasprzak, J.M.; Ng, C.; Patel, B.K.; Love, C.; Bujnicki, J.M.; Sivaraman, J. Crystal structure of a fructokinase homolog from Halothermothrix orenii (2010), J. Struct. Biol., 171, 397-401.
[Roach 2012] Roach, M.; Gerber, L.; Sandquist, D.; Gorzsas, A.; Hedenstroem, M.; Kumar, M.; Steinhauser, M.C.; Feil, R.; Daniel, G.; Stitt, M.; Sundberg, B.; Niittylae, T. Fructokinase is required for carbon partitioning to cellulose in aspen wood (2012), Plant J., 70, 967-977.
[Lanaspa 2012] Lanaspa, M.A.; Sanchez-Lozada, L.G.; Cicerchi, C.; Li, N.; Roncal-Jimenez, C.A.; Ishimoto, T.; Le, M.; Garcia, G.E.; Thomas, J.B.; Rivard, C.J.; Andres-Hernando, A.; Hunter, B.; Schreiner, G.; Rodriguez-Iturbe, B.; Sautin, Y.Y.; Johnson, R.J. Uric acid stimulates fructokinase and accelerates fructose metabolism in the development of fatty liver (2012), PLoS ONE, 7, e47948.
[Roncal Jimenez 2014] Roncal Jimenez, C.A.; Ishimoto, T.; Lanaspa, M.A.; Rivard, C.J.; Nakagawa, T.; Ejaz, A.A.; Cicerchi, C.; Inaba, S.; Le, M.; Miyazaki, M.; Glaser, J.; Correa-Rotter, R.; Gonzalez, M.A.; Aragon, A.; Wesseling, C.; Sanchez-Lozada, L.G.; Johnson, R.J. Fructokinase activity mediates dehydration-induced renal injury (2014), Kidney Int., 86, 294-302.
[Yang 2018] Yang, J.; Zhu, L.; Cui, W.; Zhang, C.; Li, D.; Ma, B.; Cheng, L.; Ruan, Y.L.; Ma, F.; Li, M. Increased activity of MdFRK2, a high-affinity fructokinase, leads to upregulation of sorbitol metabolism and downregulation of sucrose metabolism in apple leaves (2018), Hortic. Res., 5, 71 .
[Andres-Hernando 2017] Andres-Hernando, A.; Li, N.; Cicerchi, C.; Inaba, S.; Chen, W.; Roncal-Jimenez, C.; Le, M.T.; Wempe, M.F.; Milagres, T.; Ishimoto, T.; Fini, M.; Nakagawa, T.; Johnson, R.J.; Lanaspa, M.A. Protective role of fructokinase blockade in the pathogenesis of acute kidney injury in mice (2017), Nat. Commun., 8, 14181 .